# Avermectin A2b monosaccharide
KEGG compound C11958

Properties
  Formula: C41H62O12
  Exact mass: 746.4241
  Mol weight: 746.92

Reactions
  Avermectin A2b aglycone + dTDP-L-oleandrose <=> Avermectin A2b monosaccharide + dTDP (R06494, EC 2.4.1.-)
  Avermectin A2b monosaccharide + dTDP-L-oleandrose <=> Avermectin A2b + dTDP (R06495, EC 2.4.1.-)

Pathways
  Biosynthesis of 12-, 14- and 16-membered macrolides (map00522)

Classification
  Lipids > PK  Polyketides > PK04 Macrolides and lactone polyketides

Cross-references
  PubChem: 14119
  ChEBI: 29533
  NIKKAJI: J2.778.597B
